Organism: Burkholderia multivorans (strain ATCC 17616 / 249)

Sub-pathway: L-threonine from L-aspartate
Step 4 of 5: Homoserine kinase, gene thrB (Bmul_4878), UniProt A9ANP0, EC 2.7.1.39
  L-homoserine + ATP = O-phospho-L-homoserine + ADP + H(+) [RHEA:13985]
  Evidence for the pathway: by sequence model

Pathway: L-threonine biosynthesis (amino-acid biosynthesis) in Burkholderia multivorans (strain ATCC 17616 / 249).
